GTP 3',8-cyclase
Rhea reaction RHEA:49576

Enzyme classification: EC 4.1.99.22, GTP 3',8-cyclase
Equation: GTP + AH2 + S-adenosyl-L-methionine = (8S)-3',8-cyclo-7,8-dihydroguanosine 5'-triphosphate + 5'-deoxyadenosine + L-methionine + A + H(+)
Left side:
- GTP [GTP(4−)]: CHEBI:37565; formula C10H12N5O14P3, charge -4; SMILES Nc1nc2c(ncn2[C@@H]2O[C@H](COP(=O)([O-])OP(=O)([O-])OP(=O)([O-])[O-])[C@@H](O)[C@H]2O)c(=O)[nH]1
- AH2 [hydrogen donor]: CHEBI:17499; formula H2R, charge 0; SMILES [H]*[H]
- S-adenosyl-L-methionine [S-adenosyl-L-methionine zwitterion]: CHEBI:59789; formula C15H23N6O5S, charge 1; SMILES C[S+](CC[C@H]([NH3+])C(=O)[O-])C[C@H]1O[C@@H](n2cnc3c(N)ncnc32)[C@H](O)[C@@H]1O
Right side:
- (8S)-3',8-cyclo-7,8-dihydroguanosine 5'-triphosphate [(8S)-3',8-cyclo-7,8-dihydroguanosine 5'-triphosphate(4−)]: CHEBI:131766; formula C10H12N5O14P3, charge -4; SMILES Nc1nc2c(c(=O)[nH]1)N[C@H]1N2[C@@H]2O[C@H](COP(=O)([O-])OP(=O)([O-])OP(=O)([O-])[O-])[C@]1(O)[C@H]2O
- 5'-deoxyadenosine: CHEBI:17319; formula C10H13N5O3, charge 0; SMILES C[C@H]1O[C@@H](n2cnc3c(N)ncnc32)[C@H](O)[C@@H]1O
- L-methionine [L-methionine zwitterion]: CHEBI:57844; formula C5H11NO2S, charge 0; SMILES CSCC[C@H]([NH3+])C(=O)[O-]
- A [hydrogen acceptor]: CHEBI:13193; formula R, charge 0; SMILES *
- H(+) [hydron]: CHEBI:15378; formula H, charge 1; SMILES [H+]
Reaction SMILES (left to right): NC1=NC2=C(N=CN2[C@@H]2O[C@H](COP(=O)([O-])OP(=O)([O-])OP(=O)([O-])[O-])[C@@H](O)[C@H]2O)C(=O)N1.[H]*[H].C[S+](CC[C@H]([NH3+])C(=O)[O-])C[C@H]1O[C@@H](N2C=NC3=C2N=CN=C3N)[C@H](O)[C@@H]1O>>[H][C@]12NC3=C(N=C(N)NC3=O)N1[C@@H]1O[C@H](COP(=O)([O-])OP(=O)([O-])OP(=O)([O-])[O-])[C@]2(O)[C@H]1O.C[C@H]1O[C@@H](N2C=NC3=C(N)N=CN=C32)[C@H](O)[C@@H]1O.CSCC[C@H]([NH3+])C(=O)[O-].*.[H+]
Status: approved, chemically balanced.
Gene Ontology function: GO:0061798 GTP 3',8'-cyclase activity
Cross-references: EcoCyc RXN-8340; MetaCyc RXN-8340; KEGG R09394

Enzymes curated in Swiss-Prot (277 proteins, 271 organisms):
- Homo sapiens (Human): MOCS1, Molybdenum cofactor biosynthesis protein 1 (Q9NZB8; experimental; PMID:31996372)
- Staphylococcus aureus (strain NCTC 8325 / PS 47): moaA, GTP 3',8-cyclase (P69848; experimental; PMID:23627491, PMID:25697423)
- Acaryochloris marina (strain MBIC 11017): moaA, GTP 3',8-cyclase (B0CDZ6; by sequence model)
- Acidothermus cellulolyticus (strain ATCC 43068 / DSM 8971 / 11B): moaA, GTP 3',8-cyclase (A0LVG0; by sequence model)
- Actinobacillus pleuropneumoniae serotype 3 (strain JL03): moaA, GTP 3',8-cyclase (B0BNX2; by sequence model)
- Actinobacillus pleuropneumoniae serotype 5b (strain L20): moaA, GTP 3',8-cyclase (A3N054; by sequence model)
- Actinobacillus pleuropneumoniae serotype 7 (strain AP76): moaA, GTP 3',8-cyclase (B3GXC5; by sequence model)
- Actinobacillus succinogenes (strain ATCC 55618 / DSM 22257 / CCUG 43843 / 130Z): moaA, GTP 3',8-cyclase (A6VPY2; by sequence model)
- Aeromonas hydrophila subsp. hydrophila (strain ATCC 7966 / DSM 30187 / BCRC 13018 / CCUG 14551 / JCM 1027 / KCTC 2358 / NCIMB 9240 / NCTC 8049): moaA, GTP 3',8-cyclase (A0KIL8; by sequence model)
- Aeropyrum pernix (strain ATCC 700893 / DSM 11879 / JCM 9820 / NBRC 100138 / K1): moaA, Probable GTP 3',8-cyclase (Q9YEV3; by sequence model)
- Agrobacterium fabrum (strain C58 / ATCC 33970) (Agrobacterium tumefaciens (strain C58)): moaA, GTP 3',8-cyclase (Q8UER0; by sequence model)
- Aliarcobacter butzleri (strain RM4018) (Arcobacter butzleri): moaA, GTP 3',8-cyclase (A8ERS0; by sequence model)
- Alkaliphilus metalliredigens (strain QYMF): moaA, GTP 3',8-cyclase (A6TVF9; by sequence model)
- Alkaliphilus oremlandii (strain OhILAs) (Clostridium oremlandii (strain OhILAs)): moaA, GTP 3',8-cyclase (A8MLW5; by sequence model)
- Aquifex aeolicus (strain VF5): moaA, GTP 3',8-cyclase (O67929; by sequence model)
- Arabidopsis thaliana (Mouse-ear cress): CNX2, GTP 3',8-cyclase (Q39055; by similarity)
- Archaeoglobus fulgidus (strain ATCC 49558 / DSM 4304 / JCM 9628 / NBRC 100126 / VC-16): moaA, Probable GTP 3',8-cyclase (O28273; by sequence model)
- Bacillus anthracis (strain CDC 684 / NRRL 3495): moaA, GTP 3',8-cyclase (C3LA56; by sequence model)
- Bacillus cytotoxicus (strain DSM 22905 / CIP 110041 / 391-98 / NVH 391-98): moaA, GTP 3',8-cyclase (A7GU01; by sequence model)
- Bacillus licheniformis (strain ATCC 14580 / DSM 13 / JCM 2505 / CCUG 7422 / NBRC 12200 / NCIMB 9375 / NCTC 10341 / NRRL NRS-1264 / Gibson 46): moaA, GTP 3',8-cyclase (Q65DY5; by sequence model)
- Bacillus subtilis (strain 168): moaA, GTP 3',8-cyclase (P39757; by sequence model)
- Bacillus velezensis (strain DSM 23117 / BGSC 10A6 / LMG 26770 / FZB42) (Bacillus amyloliquefaciens subsp. plantarum): moaA, GTP 3',8-cyclase (A7Z9P0; by sequence model)
- Bombyx mori (Silk moth): MOCS1, Molybdenum cofactor biosynthesis protein 1 (A0A1L7NVA6; by similarity)
- Bos taurus (Bovine): MOCS1, Molybdenum cofactor biosynthesis protein 1 (Q1JQD7; by similarity)
- Bradyrhizobium diazoefficiens (strain JCM 10833 / BCRC 13528 / IAM 13628 / NBRC 14792 / USDA 110): moaA, GTP 3',8-cyclase (Q89NT2; by sequence model)
- Brevibacillus brevis (strain 47 / JCM 6285 / NBRC 100599): moaA, GTP 3',8-cyclase (C0Z9B3; by sequence model)
- Brucella abortus (strain 2308): moaA, GTP 3',8-cyclase (Q2YNT7; by sequence model)
- Brucella abortus (strain S19): moaA, GTP 3',8-cyclase (B2S5I1; by sequence model)
- Brucella abortus biovar 1 (strain 9-941): moaA, GTP 3',8-cyclase (Q57DG3; by sequence model)
- Brucella canis (strain ATCC 23365 / NCTC 10854 / RM-666): moaA, GTP 3',8-cyclase (A9MAX5; by sequence model)
- Brucella melitensis biotype 1 (strain ATCC 23456 / CCUG 17765 / NCTC 10094 / 16M): moaA, GTP 3',8-cyclase (Q8YGY6; by sequence model)
- Brucella melitensis biotype 2 (strain ATCC 23457): moaA, GTP 3',8-cyclase (C0RIT4; by sequence model)
- Brucella ovis (strain ATCC 25840 / 63/290 / NCTC 10512): moaA, GTP 3',8-cyclase (A5VQC9; by sequence model)
- Brucella suis (strain ATCC 23445 / NCTC 10510): moaA, GTP 3',8-cyclase (B0CLT0; by sequence model)
- Brucella suis biovar 1 (strain 1330): moaA, GTP 3',8-cyclase (Q8G0X4; by sequence model)
- Caenorhabditis elegans: moc-5, Molybdenum cofactor biosynthesis protein moc-5 (Q20624; by similarity)
- Campylobacter concisus (strain 13826): moaA, GTP 3',8-cyclase (A7ZB87; by sequence model)
- Campylobacter curvus (strain 525.92): moaA, GTP 3',8-cyclase (A7GWA5; by sequence model)
- Campylobacter fetus subsp. fetus (strain 82-40): moaA, GTP 3',8-cyclase (A0RMJ2; by sequence model)
- Campylobacter jejuni (strain RM1221): moaA, GTP 3',8-cyclase (Q5HX04; by sequence model)
- Campylobacter jejuni subsp. doylei (strain ATCC BAA-1458 / RM4099 / 269.97): moaA, GTP 3',8-cyclase (A7H1N9; by sequence model)
- Campylobacter jejuni subsp. jejuni serotype O:2 (strain ATCC 700819 / NCTC 11168): moaA, GTP 3',8-cyclase (Q9PIW6; by sequence model)
- Campylobacter jejuni subsp. jejuni serotype O:23/36 (strain 81-176): moaA, GTP 3',8-cyclase (A1VXP5; by sequence model)
- Campylobacter jejuni subsp. jejuni serotype O:6 (strain 81116 / NCTC 11828): moaA, GTP 3',8-cyclase (A8FJX0; by sequence model)
- Campylobacter lari (strain RM2100 / D67 / ATCC BAA-1060): moaA, GTP 3',8-cyclase (B9KDV3; by sequence model)
- Carboxydothermus hydrogenoformans (strain ATCC BAA-161 / DSM 6008 / Z-2901): moaA, GTP 3',8-cyclase (Q3ADX8; by sequence model)
- Caulobacter vibrioides (strain ATCC 19089 / CIP 103742 / CB 15) (Caulobacter crescentus): moaA, GTP 3',8-cyclase (Q9AC48; by sequence model)
- Chlorobaculum tepidum (strain ATCC 49652 / DSM 12025 / NBRC 103806 / TLS) (Chlorobium tepidum): moaA, GTP 3',8-cyclase (P59038; by sequence model)
- Clostridium acetobutylicum (strain ATCC 824 / DSM 792 / JCM 1419 / IAM 19013 / LMG 5710 / NBRC 13948 / NRRL B-527 / VKM B-1787 / 2291 / W): moaA, GTP 3',8-cyclase (Q97HL8; by sequence model)
- Clostridium botulinum (strain 657 / Type Ba4): moaA, GTP 3',8-cyclase (C3KXJ8; by sequence model)
- Clostridium botulinum (strain ATCC 19397 / Type A): moaA, GTP 3',8-cyclase (A7FUZ6; by sequence model)
- Clostridium botulinum (strain Hall / ATCC 3502 / NCTC 13319 / Type A): moaA, GTP 3',8-cyclase (A5I365; by sequence model)
- Clostridium botulinum (strain Kyoto / Type A2): moaA, GTP 3',8-cyclase (C1FPG7; by sequence model)
- Clostridium botulinum (strain Langeland / NCTC 10281 / Type F): moaA, GTP 3',8-cyclase (A7GEQ5; by sequence model)
- Clostridium botulinum (strain Loch Maree / Type A3): moaA, GTP 3',8-cyclase (B1KU20; by sequence model)
- Clostridium botulinum (strain Okra / Type B1): moaA, GTP 3',8-cyclase (B1IN35; by sequence model)
- Clostridium perfringens (strain 13 / Type A): moaA, GTP 3',8-cyclase (Q9WX96; by sequence model)
- Clostridium perfringens (strain ATCC 13124 / DSM 756 / JCM 1290 / NCIMB 6125 / NCTC 8237 / Type A): moaA, GTP 3',8-cyclase (Q0TPG6; by sequence model)
- Clostridium perfringens (strain SM101 / Type A): moaA, GTP 3',8-cyclase (Q0SS32; by sequence model)
- Corynebacterium glutamicum (strain ATCC 13032 / DSM 20300 / JCM 1318 / BCRC 11384 / CCUG 27702 / LMG 3730 / NBRC 12168 / NCIMB 10025 / NRRL B-2784 / 534): moaA, GTP 3',8-cyclase (Q8NR60; by sequence model)
- Corynebacterium glutamicum (strain R): moaA, GTP 3',8-cyclase (A4QDF8; by sequence model)
- Crocosphaera subtropica (strain ATCC 51142 / BH68) (Cyanothece sp. (strain ATCC 51142)): moaA, GTP 3',8-cyclase (B1X0G3; by sequence model)
- Cronobacter sakazakii (strain ATCC BAA-894) (Enterobacter sakazakii): moaA, GTP 3',8-cyclase (A7MJ10; by sequence model)
- Cyanothece sp. (strain PCC 7425 / ATCC 29141): moaA, GTP 3',8-cyclase (B8HWW4; by sequence model)
- Desulforamulus reducens (strain ATCC BAA-1160 / DSM 100696 / MI-1) (Desulfotomaculum reducens): moaA, GTP 3',8-cyclase (A4J6S5; by sequence model)
- Dictyostelium discoideum (Social amoeba): mocs1, Molybdenum cofactor biosynthesis protein 1 (Q54NM6; by similarity)
- Dinoroseobacter shibae (strain DSM 16493 / NCIMB 14021 / DFL 12): moaA, GTP 3',8-cyclase (A8LIR8; by sequence model)
- Drosophila melanogaster (Fruit fly): Mocs1, Molybdenum cofactor biosynthesis protein 1 (Q8IQF1; by similarity)
- Ectopseudomonas mendocina (strain ymp) (Pseudomonas mendocina): moaA, GTP 3',8-cyclase (A4XW05; by sequence model)
- Edwardsiella ictaluri (strain 93-146): moaA, GTP 3',8-cyclase (C5B7H2; by sequence model)
- Erythrobacter litoralis (strain HTCC2594): moaA, GTP 3',8-cyclase (Q2NCE3; by sequence model)
- Escherichia coli (strain 55989 / EAEC): moaA, GTP 3',8-cyclase (B7LC63; by sequence model)
- Escherichia coli (strain K12 / DH10B): moaA, GTP 3',8-cyclase (B1X7B1; by sequence model)
- Escherichia coli (strain K12 / MC4100 / BW2952): moaA, GTP 3',8-cyclase (C4ZXV3; by sequence model)
- Escherichia coli (strain K12): moaA, GTP 3',8-cyclase (P30745; by sequence model)
- Escherichia coli (strain SE11): moaA, GTP 3',8-cyclase (B6I7T6; by sequence model)
- Escherichia coli (strain SMS-3-5 / SECEC): moaA, GTP 3',8-cyclase (B1LM72; by sequence model)
- Escherichia coli O127:H6 (strain E2348/69 / EPEC): moaA, GTP 3',8-cyclase (B7ULX8; by sequence model)
- Escherichia coli O139:H28 (strain E24377A / ETEC): moaA, GTP 3',8-cyclase (A7ZJJ0; by sequence model)
- Escherichia coli O157:H7: moaA, GTP 3',8-cyclase (P65383; by sequence model)
- Escherichia coli O157:H7 (strain EC4115 / EHEC): moaA, GTP 3',8-cyclase (B5YRM0; by sequence model)
- Escherichia coli O17:K52:H18 (strain UMN026 / ExPEC): moaA, GTP 3',8-cyclase (B7NA81; by sequence model)
- Escherichia coli O45:K1 (strain S88 / ExPEC): moaA, GTP 3',8-cyclase (B7MGN9; by sequence model)
- Escherichia coli O6:H1 (strain CFT073 / ATCC 700928 / UPEC): moaA, GTP 3',8-cyclase (P65382; by sequence model)
- Escherichia coli O7:K1 (strain IAI39 / ExPEC): moaA, GTP 3',8-cyclase (B7NNL1; by sequence model)
- Escherichia coli O8 (strain IAI1): moaA, GTP 3',8-cyclase (B7M753; by sequence model)
- Escherichia coli O81 (strain ED1a): moaA, GTP 3',8-cyclase (B7MQN5; by sequence model)
- Escherichia coli O9:H4 (strain HS): moaA, GTP 3',8-cyclase (A7ZY37; by sequence model)
- Escherichia fergusonii (strain ATCC 35469 / DSM 13698 / CCUG 18766 / IAM 14443 / JCM 21226 / LMG 7866 / NBRC 102419 / NCTC 12128 / CDC 0568-73): moaA, GTP 3',8-cyclase (B7LJY1; by sequence model)
- Geobacter sulfurreducens (strain ATCC 51573 / DSM 12127 / PCA): moaA, GTP 3',8-cyclase (Q747W9; by sequence model)
- Gloeobacter violaceus (strain ATCC 29082 / PCC 7421): moaA, GTP 3',8-cyclase (Q7NCF5; by sequence model)
- Haemophilus ducreyi (strain 35000HP / ATCC 700724): moaA, GTP 3',8-cyclase (Q7VLN1; by sequence model)
- Haemophilus influenzae (strain 86-028NP): moaA, GTP 3',8-cyclase (Q4QJR9; by sequence model)
- Haemophilus influenzae (strain ATCC 51907 / DSM 11121 / KW20 / Rd): moaA, GTP 3',8-cyclase (P45311; by sequence model)
- Haemophilus influenzae (strain PittEE): moaA, GTP 3',8-cyclase (A5UBK4; by sequence model)
- Haemophilus influenzae (strain PittGG): moaA, GTP 3',8-cyclase (A5UFB4; by sequence model)
- Halalkalibacterium halodurans (strain ATCC BAA-125 / DSM 18197 / FERM 7344 / JCM 9153 / C-125) (Bacillus halodurans): moaA, GTP 3',8-cyclase (Q9K9W9; by sequence model)
- Halobacterium salinarum (strain ATCC 29341 / DSM 671 / R1): moaA, Probable GTP 3',8-cyclase (B0R2L5; by sequence model)
- Halobacterium salinarum (strain ATCC 700922 / JCM 11081 / NRC-1) (Halobacterium halobium): moaA, Probable GTP 3',8-cyclase (Q9HST4; by sequence model)
- Haloquadratum walsbyi (strain DSM 16790 / HBSQ001): moaA, Probable GTP 3',8-cyclase (Q18G49; by sequence model)
- Helicobacter pylori (strain ATCC 700392 / 26695) (Campylobacter pylori): moaA, GTP 3',8-cyclase (P56414; by sequence model)
- Helicobacter pylori (strain HPAG1): moaA, GTP 3',8-cyclase (Q1CTA2; by sequence model)
- Helicobacter pylori (strain J99 / ATCC 700824) (Campylobacter pylori J99): moaA, GTP 3',8-cyclase (Q9ZL75; by sequence model)
- Helicobacter pylori (strain P12): moaA, GTP 3',8-cyclase (B6JM01; by sequence model)
- Heliobacterium modesticaldum (strain ATCC 51547 / Ice1): moaA, GTP 3',8-cyclase (B0TI16; by sequence model)
- Hydrogenovibrio crunogenus (strain DSM 25203 / XCL-2) (Thiomicrospira crunogena): moaA, GTP 3',8-cyclase (Q31JB9; by sequence model)
- Klebsiella pneumoniae subsp. pneumoniae (strain ATCC 700721 / MGH 78578): moaA, GTP 3',8-cyclase (A6T6M5; by sequence model)
- Klebsiella variicola (strain 342) (Klebsiella pneumoniae): moaA, GTP 3',8-cyclase (B5XYW6; by sequence model)
- Lactiplantibacillus plantarum (strain ATCC BAA-793 / NCIMB 8826 / WCFS1) (Lactobacillus plantarum): moaA, GTP 3',8-cyclase (Q88WY1; by sequence model)
- Limosilactobacillus fermentum (strain NBRC 3956 / LMG 18251) (Lactobacillus fermentum): moaA, GTP 3',8-cyclase (B2GCN4; by sequence model)
- Listeria innocua serovar 6a (strain ATCC BAA-680 / CLIP 11262): moaA, GTP 3',8-cyclase (Q92CY2; by sequence model)
- Listeria monocytogenes serotype 4b (strain CLIP80459): moaA, GTP 3',8-cyclase (C1L1W8; by sequence model)
- Listeria monocytogenes serotype 4b (strain F2365): moaA, GTP 3',8-cyclase (Q721B9; by sequence model)
- Listeria monocytogenes serovar 1/2a (strain ATCC BAA-679 / EGD-e): moaA, GTP 3',8-cyclase (Q8Y870; by sequence model)
- Listeria welshimeri serovar 6b (strain ATCC 35897 / DSM 20650 / CCUG 15529 / CIP 8149 / NCTC 11857 / SLCC 5334 / V8): moaA, GTP 3',8-cyclase (A0AHG0; by sequence model)
- Magnetococcus marinus (strain ATCC BAA-1437 / JCM 17883 / MC-1): moaA, GTP 3',8-cyclase (A0L7R4; by sequence model)
- Mannheimia succiniciproducens (strain KCTC 0769BP / MBEL55E): moaA, GTP 3',8-cyclase (Q65TT2; by sequence model)
- Maridesulfovibrio salexigens (strain ATCC 14822 / DSM 2638 / NCIMB 8403 / VKM B-1763) (Desulfovibrio salexigens): moaA, GTP 3',8-cyclase (C6C060; by sequence model)
- Marinobacter nauticus (strain ATCC 700491 / DSM 11845 / VT8) (Marinobacter aquaeolei): moaA, GTP 3',8-cyclase (A1U578; by sequence model)
- Mesorhizobium japonicum (strain LMG 29417 / CECT 9101 / MAFF 303099) (Mesorhizobium loti (strain MAFF 303099)): moaA, GTP 3',8-cyclase (Q98MK6; by sequence model)
- Metallosphaera sedula (strain ATCC 51363 / DSM 5348 / JCM 9185 / NBRC 15509 / TH2): moaA, Probable GTP 3',8-cyclase (A4YH62; by sequence model)
- Methanocaldococcus jannaschii (strain ATCC 43067 / DSM 2661 / JAL-1 / JCM 10045 / NBRC 100440) (Methanococcus jannaschii): moaA, Probable GTP 3',8-cyclase (Q58234; by sequence model)
- Methanocella arvoryzae (strain DSM 22066 / NBRC 105507 / MRE50): moaA, Probable GTP 3',8-cyclase (Q0W3L5; by sequence model)
- Methanococcus aeolicus (strain ATCC BAA-1280 / DSM 17508 / OCM 812 / Nankai-3): moaA, Probable GTP 3',8-cyclase (A6UX30; by sequence model)
- Methanococcus maripaludis (strain C5 / ATCC BAA-1333): moaA, Probable GTP 3',8-cyclase (A4FYQ8; by sequence model)
- Methanococcus maripaludis (strain C6 / ATCC BAA-1332): moaA, Probable GTP 3',8-cyclase (A9A661; by sequence model)
- Methanococcus maripaludis (strain C7 / ATCC BAA-1331): moaA, Probable GTP 3',8-cyclase (A6VJM2; by sequence model)
- Methanococcus maripaludis (strain DSM 14266 / JCM 13030 / NBRC 101832 / S2 / LL): moaA, Probable GTP 3',8-cyclase (Q6LZQ3; by sequence model)
- Methanococcus vannielii (strain ATCC 35089 / DSM 1224 / JCM 13029 / OCM 148 / SB): moaA, Probable GTP 3',8-cyclase (A6US67; by sequence model)
- Methanopyrus kandleri (strain AV19 / DSM 6324 / JCM 9639 / NBRC 100938): moaA, Probable GTP 3',8-cyclase (Q8TV60; by sequence model)
- Methanosarcina acetivorans (strain ATCC 35395 / DSM 2834 / JCM 12185 / C2A): moaA, Probable GTP 3',8-cyclase (Q8TUG2; by sequence model)
- Methanosarcina mazei (strain ATCC BAA-159 / DSM 3647 / Goe1 / Go1 / JCM 11833 / OCM 88) (Methanosarcina frisia): moaA, Probable GTP 3',8-cyclase (Q8PX29; by sequence model)
- Methanothermobacter marburgensis (strain ATCC BAA-927 / DSM 2133 / JCM 14651 / NBRC 100331 / OCM 82 / Marburg) (Methanobacterium thermoautotrophicum): moaA, Probable GTP 3',8-cyclase (Q50746; by sequence model)
- Methanothermobacter thermautotrophicus (strain ATCC 29096 / DSM 1053 / JCM 10044 / NBRC 100330 / Delta H) (Methanobacterium thermoautotrophicum): moaA, Probable GTP 3',8-cyclase (O27593; by sequence model)
- Microcystis aeruginosa (strain NIES-843 / IAM M-2473): moaA, GTP 3',8-cyclase (B0JNC2; by sequence model)
- Moorella thermoacetica (strain ATCC 39073 / JCM 9320): moaA, GTP 3',8-cyclase (Q2RGL2; by sequence model)
- Mus musculus (Mouse): Mocs1, Molybdenum cofactor biosynthesis protein 1 (Q5RKZ7; by similarity)
- Mycobacterium bovis (strain ATCC BAA-935 / AF2122/97): moaA3, GTP 3',8-cyclase 3 (P62588; by sequence model); moaA2, GTP 3',8-cyclase 2 (P65385; by sequence model); moaA1, GTP 3',8-cyclase 1 (Q7TX84; by sequence model)
- Mycobacterium marinum (strain ATCC BAA-535 / M): moaA, GTP 3',8-cyclase (B2HFA4; by sequence model)
- Mycobacterium sp. (strain JLS): moaA, GTP 3',8-cyclase (A3Q648; by sequence model)
- Mycobacterium sp. (strain KMS): moaA, GTP 3',8-cyclase (A1ULP7; by sequence model)
- Mycobacterium sp. (strain MCS): moaA, GTP 3',8-cyclase (Q1B3F3; by sequence model)
- Mycobacterium tuberculosis (strain ATCC 25618 / H37Rv): moaA2, GTP 3',8-cyclase 2 (P9WJS1; by sequence model); moaA1, GTP 3',8-cyclase 1 (P9WJS3; by sequence model)
- Mycobacterium tuberculosis (strain CDC 1551 / Oshkosh): moaA3, GTP 3',8-cyclase 3 (P62589; by sequence model); moaA2, GTP 3',8-cyclase 2 (P9WJS0; by sequence model); moaA1, GTP 3',8-cyclase 1 (P9WJS2; by sequence model)
- Mycobacterium ulcerans (strain Agy99): moaA, GTP 3',8-cyclase (A0PKZ7; by sequence model)
- Mycolicibacterium smegmatis (strain ATCC 700084 / mc(2)155) (Mycobacterium smegmatis): moaA, GTP 3',8-cyclase (A0R443; by sequence model)
- Nautilia profundicola (strain ATCC BAA-1463 / DSM 18972 / AmH): moaA, GTP 3',8-cyclase (B9L851; by sequence model)
- Nitratiruptor sp. (strain SB155-2): moaA, GTP 3',8-cyclase (A6Q5D0; by sequence model)
- Nitrobacter hamburgensis (strain DSM 10229 / NCIMB 13809 / X14): moaA, GTP 3',8-cyclase (Q1QN98; by sequence model)
- Nitrobacter winogradskyi (strain ATCC 25391 / DSM 10237 / CIP 104748 / NCIMB 11846 / Nb-255): moaA, GTP 3',8-cyclase (Q3STB0; by sequence model)
- Nostoc punctiforme (strain ATCC 29133 / PCC 73102): moaA, GTP 3',8-cyclase (B2J1M7; by sequence model)
- Nostoc sp. (strain PCC 7120 / SAG 25.82 / UTEX 2576): moaA, GTP 3',8-cyclase (Q8YQG6; by sequence model)
- Ogataea parapolymorpha (strain ATCC 26012 / BCRC 20466 / JCM 22074 / NRRL Y-7560 / DL-1) (Yeast) (Hansenula polymorpha): CNX1, GTP 3',8-cyclase (W1Q7S6; by similarity)
- Paenarthrobacter nicotinovorans (Arthrobacter nicotinovorans): moaA, GTP 3',8-cyclase (Q44118; by sequence model)
- Paracoccus denitrificans (strain Pd 1222): moaA, GTP 3',8-cyclase (A1B4A2; by sequence model)
- Parasynechococcus marenigrum (strain WH8102): moaA, GTP 3',8-cyclase (Q7U3H2; by sequence model)
- Pasteurella multocida (strain Pm70): moaA, GTP 3',8-cyclase (Q9CN21; by sequence model)
- Pectobacterium atrosepticum (strain SCRI 1043 / ATCC BAA-672) (Erwinia carotovora subsp. atroseptica): moaA, GTP 3',8-cyclase (Q6D3C7; by sequence model)
- Pelotomaculum thermopropionicum (strain DSM 13744 / JCM 10971 / SI): moaA, GTP 3',8-cyclase (A5CYZ0; by sequence model)
- Peptoclostridium acidaminophilum (Eubacterium acidaminophilum): moaA, GTP 3',8-cyclase (Q93KD1; by sequence model)
- Petrotoga mobilis (strain DSM 10674 / SJ95): moaA, GTP 3',8-cyclase (A9BF51; by sequence model)
- Photorhabdus laumondii subsp. laumondii (strain DSM 15139 / CIP 105565 / TT01) (Photorhabdus luminescens subsp. laumondii): moaA, GTP 3',8-cyclase (Q7N6P6; by sequence model)
- Picosynechococcus sp. (strain ATCC 27264 / PCC 7002 / PR-6) (Agmenellum quadruplicatum): moaA, GTP 3',8-cyclase (B1XLR4; by sequence model)
- Pseudomonas aeruginosa (strain ATCC 15692 / DSM 22644 / CIP 104116 / JCM 14847 / LMG 12228 / 1C / PRS 101 / PAO1): moaA1, GTP 3',8-cyclase 1 (Q9HXD6; by sequence model); moaA2, GTP 3',8-cyclase 2 (Q9I3K7; by sequence model)
- Pseudomonas entomophila (strain DSM 28517 / CCUG 61470 / CECT 7985 / L48): moaA, GTP 3',8-cyclase (Q1I6J5; by sequence model)
- Pseudomonas fluorescens (strain Pf0-1): moaA, GTP 3',8-cyclase (Q3KAS8; by sequence model)
- Pseudomonas putida (strain ATCC 47054 / DSM 6125 / CFBP 8728 / NCIMB 11950 / KT2440): moaA, GTP 3',8-cyclase (Q88E69; by sequence model)
- Pseudomonas putida (strain ATCC 700007 / DSM 6899 / JCM 31910 / BCRC 17059 / LMG 24140 / F1): moaA, GTP 3',8-cyclase (A5VZZ2; by sequence model)
- Pseudomonas putida (strain GB-1): moaA, GTP 3',8-cyclase (B0KST1; by sequence model)
- Pseudomonas putida (strain W619): moaA, GTP 3',8-cyclase (B1JCW0; by sequence model)
- Pseudomonas savastanoi pv. phaseolicola (strain 1448A / Race 6) (Pseudomonas syringae pv. phaseolicola (strain 1448A / Race 6)): moaA, GTP 3',8-cyclase (Q48HV8; by sequence model)
- Pseudomonas syringae pv. syringae (strain B728a): moaA, GTP 3',8-cyclase (Q4ZU05; by sequence model)
- Pseudomonas syringae pv. tomato (strain ATCC BAA-871 / DC3000): moaA, GTP 3',8-cyclase (Q882V6; by sequence model)
- Psychromonas ingrahamii (strain DSM 17664 / CCUG 51855 / 37): moaA, GTP 3',8-cyclase (A1SWQ3; by sequence model)
- Pyrobaculum aerophilum (strain ATCC 51768 / DSM 7523 / JCM 9630 / CIP 104966 / NBRC 100827 / IM2): moaA, Probable GTP 3',8-cyclase (Q8ZYE5; by sequence model)
- Pyrococcus abyssi (strain GE5 / Orsay): moaA, Probable GTP 3',8-cyclase (Q9V2G2; by sequence model)
- Pyrococcus furiosus (strain ATCC 43587 / DSM 3638 / JCM 8422 / Vc1): moaA, Probable GTP 3',8-cyclase (Q8U4J5; by sequence model)
- Pyrococcus horikoshii (strain ATCC 700860 / DSM 12428 / JCM 9974 / NBRC 100139 / OT-3): moaA, Probable GTP 3',8-cyclase (O57854; by sequence model)
- Ralstonia nicotianae (strain ATCC BAA-1114 / GMI1000) (Ralstonia solanacearum): moaA, GTP 3',8-cyclase (Q8Y0K4; by sequence model)
- Rhizobium etli (strain ATCC 51251 / DSM 11541 / JCM 21823 / NBRC 15573 / CFN 42): moaA, GTP 3',8-cyclase (Q2K7L4; by sequence model)
- Rhizobium etli (strain CIAT 652): moaA, GTP 3',8-cyclase (B3PQ08; by sequence model)
- Rhizobium leguminosarum bv. trifolii (strain WSM2304): moaA, GTP 3',8-cyclase (B5ZRM8; by sequence model)
- Rhizobium meliloti (strain 1021) (Ensifer meliloti) (Sinorhizobium meliloti): moaA, GTP 3',8-cyclase (Q92PB4; by sequence model)
- Rhodobacter capsulatus (Rhodopseudomonas capsulata): moaA, GTP 3',8-cyclase (Q9X5W3; by sequence model)
- Rhodococcus jostii (strain RHA1): moaA, GTP 3',8-cyclase (Q0S2N2; by sequence model)
- Rhodococcus opacus (strain B4): moaA, GTP 3',8-cyclase (C1B1N5; by sequence model)
- Rhodopirellula baltica (strain DSM 10527 / NCIMB 13988 / SH1): moaA, GTP 3',8-cyclase (Q7UT69; by sequence model)
- Rhodopseudomonas palustris (strain ATCC BAA-98 / CGA009): moaA, GTP 3',8-cyclase (Q3V7S1; by sequence model)
- Rhodopseudomonas palustris (strain BisB5): moaA, GTP 3',8-cyclase (Q139F2; by sequence model)
- Rhodopseudomonas palustris (strain TIE-1): moaA, GTP 3',8-cyclase (B3QCQ7; by sequence model)
- Rippkaea orientalis (strain PCC 8801 / RF-1) (Cyanothece sp. (strain PCC 8801)): moaA, GTP 3',8-cyclase (B7JWW6; by sequence model)
- Saccharolobus islandicus (strain L.S.2.15 / Lassen #1) (Sulfolobus islandicus): moaA, Probable GTP 3',8-cyclase (C3MR64; by sequence model)
- Saccharolobus islandicus (strain M.14.25 / Kamchatka #1) (Sulfolobus islandicus): moaA, Probable GTP 3',8-cyclase (C3MXF3; by sequence model)
- Saccharolobus islandicus (strain M.16.27) (Sulfolobus islandicus): moaA, Probable GTP 3',8-cyclase (C3MZ99; by sequence model)
- Saccharolobus islandicus (strain M.16.4 / Kamchatka #3) (Sulfolobus islandicus): moaA, Probable GTP 3',8-cyclase (C4KIH7; by sequence model)
- Saccharolobus islandicus (strain Y.G.57.14 / Yellowstone #1) (Sulfolobus islandicus): moaA, Probable GTP 3',8-cyclase (C3N7B9; by sequence model)
- Saccharolobus islandicus (strain Y.N.15.51 / Yellowstone #2) (Sulfolobus islandicus): moaA, Probable GTP 3',8-cyclase (C3NGB5; by sequence model)
- Saccharolobus solfataricus (strain ATCC 35092 / DSM 1617 / JCM 11322 / P2) (Sulfolobus solfataricus): moaA, Probable GTP 3',8-cyclase (Q980F0; by sequence model)
- Saccharophagus degradans (strain 2-40 / ATCC 43961 / DSM 17024): moaA, GTP 3',8-cyclase (Q21I62; by sequence model)
- Salmonella agona (strain SL483): moaA, GTP 3',8-cyclase (B5F079; by sequence model)
- Salmonella dublin (strain CT_02021853): moaA, GTP 3',8-cyclase (B5FP68; by sequence model)
- Salmonella enteritidis PT4 (strain P125109): moaA, GTP 3',8-cyclase (B5QX73; by sequence model)
- Salmonella gallinarum (strain 287/91 / NCTC 13346): moaA, GTP 3',8-cyclase (B5R769; by sequence model)
- Salmonella heidelberg (strain SL476): moaA, GTP 3',8-cyclase (B4TC55; by sequence model)
- Salmonella newport (strain SL254): moaA, GTP 3',8-cyclase (B4SZK4; by sequence model)
- Salmonella paratyphi A (strain AKU_12601): moaA, GTP 3',8-cyclase (B5BC24; by sequence model)
- Salmonella paratyphi A (strain ATCC 9150 / SARB42): moaA, GTP 3',8-cyclase (Q5PG37; by sequence model)
- Salmonella paratyphi B (strain ATCC BAA-1250 / SPB7): moaA, GTP 3',8-cyclase (A9MTH7; by sequence model)
- Salmonella paratyphi C (strain RKS4594): moaA, GTP 3',8-cyclase (C0PWZ0; by sequence model)
- Salmonella schwarzengrund (strain CVM19633): moaA, GTP 3',8-cyclase (B4TQU6; by sequence model)
- Salmonella typhi: moaA, GTP 3',8-cyclase (P65387; by sequence model)
- Salmonella typhimurium (strain LT2 / SGSC1412 / ATCC 700720): moaA, GTP 3',8-cyclase (P65386; by sequence model)
- Shewanella denitrificans (strain OS217 / ATCC BAA-1090 / DSM 15013): moaA, GTP 3',8-cyclase (Q12T28; by sequence model)
- Shigella boydii serotype 18 (strain CDC 3083-94 / BS512): moaA, GTP 3',8-cyclase (B2TVE9; by sequence model)
- Shigella boydii serotype 4 (strain Sb227): moaA, GTP 3',8-cyclase (Q324B1; by sequence model)
- Shigella dysenteriae serotype 1 (strain Sd197): moaA, GTP 3',8-cyclase (Q32I50; by sequence model)
- Shigella flexneri: moaA, GTP 3',8-cyclase (Q83S40; by sequence model)
- Shigella sonnei (strain Ss046): moaA, GTP 3',8-cyclase (Q3Z403; by sequence model)
- Sinorhizobium medicae (strain WSM419) (Ensifer medicae): moaA, GTP 3',8-cyclase (A6U9U3; by sequence model)
- Staphylococcus aureus (strain COL): moaA, GTP 3',8-cyclase (Q5HDT9; by sequence model)
- Staphylococcus aureus (strain JH1): moaA, GTP 3',8-cyclase (A6U3Z2; by sequence model)
- Staphylococcus aureus (strain JH9): moaA, GTP 3',8-cyclase (A5IV50; by sequence model)
- Staphylococcus aureus (strain MRSA252): moaA, GTP 3',8-cyclase (Q6GEG6; by sequence model)
- Staphylococcus aureus (strain MSSA476): moaA, GTP 3',8-cyclase (Q6G754; by sequence model)
- Staphylococcus aureus (strain MW2): moaA, GTP 3',8-cyclase (P65389; by sequence model)
- Staphylococcus aureus (strain Mu3 / ATCC 700698): moaA, GTP 3',8-cyclase (A7X5J1; by sequence model)
- Staphylococcus aureus (strain Mu50 / ATCC 700699): moaA, GTP 3',8-cyclase (Q931G4; by sequence model)
- Staphylococcus aureus (strain N315): moaA, GTP 3',8-cyclase (P65388; by sequence model)
- Staphylococcus aureus (strain Newman): moaA, GTP 3',8-cyclase (A6QJA8; by sequence model)
- Staphylococcus aureus (strain USA300 / TCH1516): moaA, GTP 3',8-cyclase (A8Z366; by sequence model)
- Staphylococcus aureus (strain USA300): moaA, GTP 3',8-cyclase (Q2FEM4; by sequence model)
- Staphylococcus aureus (strain bovine RF122 / ET3-1): moaA, GTP 3',8-cyclase (Q2YYS8; by sequence model)
- Staphylococcus carnosus (strain TM300): moaA, GTP 3',8-cyclase (Q9ZIM6; by sequence model)
- Staphylococcus epidermidis (strain ATCC 12228 / FDA PCI 1200): moaA, GTP 3',8-cyclase (Q8CNE6; by sequence model)
- Staphylococcus epidermidis (strain ATCC 35984 / DSM 28319 / BCRC 17069 / CCUG 31568 / BM 3577 / RP62A): moaA, GTP 3',8-cyclase (Q5HLY1; by sequence model)
- Staphylococcus haemolyticus (strain JCSC1435): moaA, GTP 3',8-cyclase (Q4L8D2; by sequence model)
- Staphylococcus saprophyticus subsp. saprophyticus (strain ATCC 15305 / DSM 20229 / NCIMB 8711 / NCTC 7292 / S-41): moaA, GTP 3',8-cyclase (Q49ZI6; by sequence model)
- Stenotrophomonas maltophilia (strain K279a): moaA, GTP 3',8-cyclase (B2FUM0; by sequence model)
- Stenotrophomonas maltophilia (strain R551-3): moaA, GTP 3',8-cyclase (B4SL67; by sequence model)
- Streptomyces coelicolor (strain ATCC BAA-471 / A3(2) / M145): moaA, GTP 3',8-cyclase (Q9RJ47; by sequence model)
- Sulfolobus acidocaldarius (strain ATCC 33909 / DSM 639 / JCM 8929 / NBRC 15157 / NCIMB 11770): moaA, Probable GTP 3',8-cyclase (Q4J8T0; by sequence model)
- Sulfurimonas denitrificans (strain ATCC 33889 / DSM 1251) (Thiomicrospira denitrificans (strain ATCC 33889 / DSM 1251)): moaA, GTP 3',8-cyclase (Q30P92; by sequence model)
- Sulfurisphaera tokodaii (strain DSM 16993 / JCM 10545 / NBRC 100140 / 7) (Sulfolobus tokodaii): moaA, Probable GTP 3',8-cyclase (Q971H1; by sequence model)
- Sulfurovum sp. (strain NBC37-1): moaA, GTP 3',8-cyclase (A6Q6R2; by sequence model)
- Synechococcus elongatus (strain ATCC 33912 / PCC 7942 / FACHB-805) (Anacystis nidulans R2): moaA, GTP 3',8-cyclase (Q56211; by sequence model)
- Synechococcus sp. (strain ATCC 27144 / PCC 6301 / SAUG 1402/1) (Anacystis nidulans): moaA, GTP 3',8-cyclase (Q5N5F7; by sequence model)
- Synechococcus sp. (strain CC9605): moaA, GTP 3',8-cyclase (Q3AGB7; by sequence model)
- Synechococcus sp. (strain CC9902): moaA, GTP 3',8-cyclase (Q3AVP9; by sequence model)
- Synechococcus sp. (strain JA-2-3B'a(2-13)) (Cyanobacteria bacterium Yellowstone B-Prime): moaA, GTP 3',8-cyclase (Q2JI46; by sequence model)
- Synechococcus sp. (strain WH7803): moaA, GTP 3',8-cyclase (Q9EYN8; by sequence model)
- Synechocystis sp. (strain ATCC 27184 / PCC 6803 / Kazusa): moaA, GTP 3',8-cyclase (Q55369; by sequence model)
- Syntrophomonas wolfei subsp. wolfei (strain DSM 2245B / Goettingen): moaA, GTP 3',8-cyclase (Q0AVU6; by sequence model)
- Thermococcus kodakarensis (strain ATCC BAA-918 / JCM 12380 / KOD1) (Pyrococcus kodakaraensis (strain KOD1)): moaA, Probable GTP 3',8-cyclase (Q5JHN5; by sequence model)
- Thermodesulfovibrio yellowstonii (strain ATCC 51303 / DSM 11347 / YP87): moaA, GTP 3',8-cyclase (B5YJ09; by sequence model)
- Thermoplasma acidophilum (strain ATCC 25905 / DSM 1728 / JCM 9062 / NBRC 15155 / AMRC-C165): moaA, Probable GTP 3',8-cyclase (Q9HKZ7; by sequence model)
- Thermoplasma volcanium (strain ATCC 51530 / DSM 4299 / JCM 9571 / NBRC 15438 / GSS1): moaA, Probable GTP 3',8-cyclase (Q979T0; by sequence model)
- Tolumonas auensis (strain DSM 9187 / NBRC 110442 / TA 4): moaA, GTP 3',8-cyclase (C4LFK3; by sequence model)
- Trichodesmium erythraeum (strain IMS101): moaA, GTP 3',8-cyclase (Q119N9; by sequence model)
- Trichormus variabilis (strain ATCC 29413 / PCC 7937) (Anabaena variabilis): moaA, GTP 3',8-cyclase (Q3MC34; by sequence model)
- Vibrio atlanticus (strain LGP32) (Vibrio splendidus (strain Mel32)): moaA, GTP 3',8-cyclase (B7VLU4; by sequence model)
- Vibrio cholerae serotype O1 (strain ATCC 39315 / El Tor Inaba N16961): moaA, GTP 3',8-cyclase (Q9KT81; by sequence model)
- Vibrio cholerae serotype O1 (strain ATCC 39541 / Classical Ogawa 395 / O395): moaA, GTP 3',8-cyclase (A5F2Q5; by sequence model)
- Vibrio cholerae serotype O1 (strain M66-2): moaA, GTP 3',8-cyclase (C3LTS1; by sequence model)
- Vibrio parahaemolyticus serotype O3:K6 (strain RIMD 2210633): moaA, GTP 3',8-cyclase (Q87MY0; by sequence model)
- Vibrio vulnificus (strain CMCP6): moaA, GTP 3',8-cyclase (Q8D894; by sequence model)
- Vibrio vulnificus (strain YJ016): moaA, GTP 3',8-cyclase (Q7MM75; by sequence model)
- Xanthomonas campestris pv. campestris (strain 8004): moaA, GTP 3',8-cyclase (Q4URN0; by sequence model)
- Xanthomonas campestris pv. campestris (strain ATCC 33913 / DSM 3586 / NCPPB 528 / LMG 568 / P 25): moaA, GTP 3',8-cyclase (Q8PBX1; by sequence model)
- Xanthomonas campestris pv. campestris (strain B100): moaA, GTP 3',8-cyclase (B0RTE0; by sequence model)
- Xanthomonas citri pv. citri (strain 306): moaA, GTP 3',8-cyclase (Q8PNH1; by sequence model)
- Yersinia pestis: moaA, GTP 3',8-cyclase (Q8ZGW5; by sequence model)

Literature: PMID:14761975, PMID:25941396, PMID:19566093, PMID:7836363, PMID:15180982, PMID:25697423, PMID:9692897, PMID:16632608, PMID:23627491, PMID:15317939
